Ketamine
Rodentia, Comparative Toxicogenomics Database, MeSH D007649

Effects on cell and tissue processes:
- Ketamine results in increased apoptotic process (PMID 18990467)
